Possible Homo sapiens genes, matched automatically to the figure's text: RHOA, TAOK2, CUL3, KCTD13, MVP

Caption: Schematic representation of potential signalling Interactions among four key 16p11.2 CNV genes. MAPK3 (ERK1), TAOK2, KCDT13 and MVP may interact at the intracellular level in modulating neuroanatomical, synaptic and cognitive functions. Gene dosage alterations present in either 16p11.2 deletion or duplication syndromes could imbalance the coordinated cellular activities of these genes. Multiple receptor systems can activate the Ras-Raf-MEK-ERK1/2 signalling pathway that controls both gene expression and chromatin remodelling. ERK1 (MAPK3) and ERK2 (MAPK1) also interact with the PI3K-AKT-mTORC1 pathway in modulating protein translation. One important aspect of MAPK3/MAPK1 signalling modulation is that MAPK3 gene dosage may shift the balance between the two kinase activities, resulting in different signalling intensities with consequences at the physio-pathological level. Major Vault Protein (MVP) may act as a scaffold protein for both ERK1/2 and mTORC1 signalling, thereby providing additional modulatory control. TAOK2 kinase stimulates multiple cytosolic and nuclear targets, including JNK1/2 and p38 MAP kinases that may interact with the ERK1/ERK2 pathway and the RhoA-ROCK kinase cascade. The action of TAOK2 may inhibit synaptic maturation and protein translation, potentially in opposition to ERK1/2. KCDT13 may facilitate RhoA degradation via CULLIN 3 (CUL3) interactions, also potentially antagonising some of TAOK2 functions. Figure has been created using Biorender.com.
Paper: Understanding copy number variations through their genes: a molecular view on 16p11.2 deletion and duplication syndromes. Roberta Leone, et al. Front Pharmacol. 2024;15:1407865. PMC11211608, F2
Pathway figure: Understanding copy number variations through their genes: a molecular view on 16p11.2 deletion and duplication syndromes
